Text mining of the figure suggests these Homo sapiens genes: MT-CO2, NLRP3, GSDMD, IL16
Text mining of the figure suggests these Mus musculus genes: mt-Co2, Nlrp3, Gsdmd, Il16

Caption: Schematic diagram of this study: the primary mechanism of Iguratimod pretreatment ameliorating myocardial ischemia/reperfusion injury. Specifically, the expression of COX2 in cardiac fibroblasts was elevated after cardiac I/R, leading to the upregulation and activation of NLRP3 inflammasome. Activated caspase-1 cut GSDMD into GSDMD-N, which further executed pyroptosis. Additionally, pro-IL-1β and pro-IL-18 were also cleaved by activated caspase-1 and subsequently their mature forms were released into extracellular region and triggered amounts of inflammatory cells infiltration in the cardiac tissue, causing inflammatory reperfusion injury. Iguratimod reduced inflammatory cytokines secretion and cardiac inflammation response through inhibiting pyroptosis of cardiac fibroblasts via acting on COX2/NLRP3 signaling pathway, eventually improving myocardial I/R injury. I/R, ischemia/reperfusion.
Paper: Iguratimod Alleviates Myocardial Ischemia/Reperfusion Injury Through Inhibiting Inflammatory Response Induced by Cardiac Fibroblast Pyroptosis via COX2/NLRP3 Signaling Pathway. Mian Zhang, et al. Front Cell Dev Biol. 2021;9:746317. PMC8573346, F8
Pathway figure: Iguratimod Alleviates Myocardial Ischemia/Reperfusion Injury Through Inhibiting Inflammatory Response Induced by Cardiac Fibroblast Pyroptosis via COX2/NLRP3 Signaling Pathway
